MNXR180259: TR_met359_c_r

Reaction: phenylacetonitrile [side 1] = phenylacetonitrile [side 2]
Mass and charge balanced. Transport between compartments.

The same reaction in each source database:
- ModelSEED rxn33026 (TR_met359_c_r): Benzyl cyanide [inside] = Benzyl cyanide [outside]
